A biosynthetic gene cluster
Organism: Streptomyces sp. LC-6-2 (NCBI taxon 1676287)
Biosynthetic class: PKS
Locus: KY432814.1
Annotation: completeness unknown, quality questionable.

Genes, in cluster order
- ARE67866.1 (1368 aa, - strand): type IV secretion protein Rhs
- ARE67864.1 (187 aa, - strand): AbsM. predicted role: biosynthetic, additional
- ARE67863.1 (301 aa, - strand): AbsP. predicted role: biosynthetic, additional; domains PF00561, Abhydrolase_6, Peptidase_S9
- ARE67862.1 (209 aa, - strand): AbsK
- ARE67861.1 (237 aa, - strand): AbC1. predicted role: regulatory
- ARE67860.1 (387 aa, + strand): AbsH3. predicted role: other
- ARE67859.1 (117 aa, + strand): AbsH2
- ARE67858.1 (185 aa, - strand): AbsH1. predicted role: biosynthetic, additional
- ARE67857.1 (351 aa, + strand): AbsA1. predicted role: biosynthetic, additional; domains fabH
- ARE67856.1 (77 aa, + strand): AbsA3. predicted role: biosynthetic, additional; domain order PP-binding
- ARE67855.1 (251 aa, + strand): AbsA4
- ARE67854.1 (381 aa, + strand): AbsA5
- ARE67865.1 (275 aa, + strand): AbsN. predicted role: biosynthetic, additional; domain order Thioesterase
- ARE67853.1 (6424 aa, + strand): AbsB1. predicted role: biosynthetic; domain order PKS_KS(Hybrid-KS) - PKS_AT - PKS_DHt - ACP - PKS_KS(Modular-KS) - PKS_AT - PKS_DH - PKS_KR - ACP - PKS_KS(Modular-KS) - PKS_AT - PKS_DH - PKS_KR - ACP - PKS_KS(Modular-KS) - PKS_AT - PKS_DH - PKS_KR - ACP - PKS_Docking_Cterm
- ARE67852.1 (3644 aa, + strand): AbsB2. predicted role: biosynthetic; domain order PKS_Docking_Nterm - PKS_KS(Modular-KS) - PKS_AT - PKS_DH - PKS_PP - PKS_KS(Modular-KS) - PKS_AT - PKS_DH - PKS_ER - PKS_KR - PKS_PP
- ARE67851.1 (1049 aa, + strand): AbsB3. predicted role: biosynthetic; domain order PKS_Docking_Nterm - PKS_KS(Modular-KS) - PKS_AT - ACP
- ARE67850.1 (649 aa, + strand): AbsA2. predicted role: biosynthetic, additional; domain order FkbH
- ARE67849.1 (328 aa, + strand): AbsE. predicted role: other
- ARE67848.1 (554 aa, + strand): AbsF1. predicted role: transport
- ARE67847.1 (333 aa, + strand): AbsF2. predicted role: transport
- ARE67846.1 (269 aa, + strand): AbsF3. predicted role: transport
- ARE67845.1 (555 aa, + strand): AbsF4. predicted role: transport
- ARE67844.1 (397 aa, + strand): AbsV. predicted role: biosynthetic, additional; domains p450
- ARE67843.1 (68 aa, + strand): AbsG1. predicted role: other
- ARE67842.1 (387 aa, + strand): AbsI. predicted role: biosynthetic, additional
- ARE67841.1 (403 aa, + strand): AbsX. predicted role: biosynthetic, additional; domains p450
- ARE67840.1 (64 aa, + strand): AbsG2. predicted role: other
- ARE67839.1 (344 aa, - strand): AbsJ. predicted role: biosynthetic, additional
- ARE67838.1 (171 aa, - strand): AbsU
- ARE67837.1 (196 aa, - strand): AbsC2. predicted role: regulatory
- ARE67836.1 (476 aa, + strand): AbsD. predicted role: transport
- ARE67835.1 (945 aa, + strand): transcription regulator. predicted role: regulatory

References: PMID 28358212

This cluster makes abyssomicin M, abyssomicin N, abyssomicin O, abyssomicin P and 8 more (MIBiG BGC0001492).

Compounds
- abyssomicin M: bioactivity: antiviral
- abyssomicin N: bioactivity: antiviral
- abyssomicin O: bioactivity: antiviral
- abyssomicin P: bioactivity: antiviral
- abyssomicin Q: bioactivity: antiviral
- abyssomicin R: bioactivity: antiviral
- abyssomicin S: bioactivity: antiviral
- abyssomicin T: bioactivity: antiviral
- abyssomicin U: bioactivity: antiviral
- abyssomicin V: bioactivity: antiviral
- abyssomicin W: C20H26O8, 394.1628 Da; SMILES C[C@H]\1C[C@](C(=O)C[C@H]\2[C@H]3[C@@H]([C@@]4([C@H](C[C@]3(C(=O)O4)OC(=O)/C2=C1\O)C)C)O)(C)O; bioactivity: antiviral; database ids pubchem:132967547
- abyssomicin X: C20H24O7, 376.1522 Da; SMILES C[C@@H]1C[C@]2([C@@H](C=C1C)/C=C/C(=O)O)C(=C(C(=O)O2)C(=O)[C@@H](C)CC(=O)C)O; bioactivity: antiviral; database ids pubchem:132967548